# Mitochondrial pyruvate carrier (Aldose 1-epimerase, Solyc02g087800.2, UniProt K4BBT6)

Organism: Solanum lycopersicum

## Transport
Pyruvic acid: Cytosol => Mitochondrial Matrix; transporter in Mitochondrial Inner Membrane

## Function
Converts alpha-aldose to the beta-anomer.